Atp6v0a1: innate immunity interactions
Curated in InnateDB. Organism: Mus musculus.

Irf8 interacts with Atp6v0a1 (physical association; Atp6v0a1 dna). chromatin immunoprecipitation array, macrophage, ascites, PMID 21731497